chromium nitrate
Homo sapiens, Comparative Toxicogenomics Database, MeSH C041167

Chromium nitrate results in increased expression of mRNA:
- GCLC, HMOX1, MT2A (PMID 20491607)
